MONOMER-12980 (cpd27478) in ModelSEED biochemistry

MetaCyc MONOMER-12980

Formed in:
- Complement-5-alpha <=> Complement-5-alpha-prime + MONOMER-12980 (rxn18095, EC 3.4.21.43)
- H2O + Complement-5-alpha <=> Complement-5-alpha-prime + MONOMER-12980 (rxn41393, EC 3.4.21.43, 3.4.21.47)
Consumed in:
- MONOMER-12980 <=> MONOMER-12982 (rxn18082, EC 3.4.21.110)
- H2O + MONOMER-12980 <=> MONOMER-12982 (rxn44876, EC 3.4.21.110)